Enzyme: Nlk
Organism: Mus musculus
Source: iPTMnet
Note: the organism is that of the substrates

Substrates (phosphorylation sites) (2):
- Hdac1 (histone deacetylase 1): S421 (RLIMS-P); PMID 27903773
- Nlk (nemo like kinase): T298 (RLIMS-P); T298 (UniProt); PMID 21118996
